MNXR99154: Fatty acid CoA ligase Iso C160

Reaction: diphosphate (MNXM11) + Iso C160 CoA (MNXM163827) + AMP (MNXM728294) = Fatty acid (iso-C16:0) (MNXM163383) + ATP (MNXM3) + CoA (MNXM727276)
Not balanced or not checked.
Compounds:
- diphosphate (MNXM11; chebi:33019), HO7P2, charge -3, SMILES [H]OP(=O)([O-])OP(=O)([O-])[O-]
- Iso C160 CoA (MNXM163827; biggM:fa6coa)
- AMP (MNXM728294; chebi:456215), C10H12N5O7P, charge -2, SMILES NC1=NC=NC2=C1N=CN2[C@@H]1O[C@H](COP(=O)([O-])[O-])[C@@H](O)[C@H]1O
- Fatty acid (iso-C16:0) (MNXM163383; biggM:fa6)
- ATP (MNXM3; chebi:30616), C10H12N5O13P3, charge -4, SMILES NC1=NC=NC2=C1N=CN2[C@@H]1O[C@H](COP(=O)([O-])OP(=O)([O-])OP(=O)([O-])[O-])[C@@H](O)[C@H]1O
- CoA (MNXM727276; chebi:57287), C21H32N7O16P3S, charge -4, SMILES CC(C)(COP(=O)([O-])OP(=O)([O-])OC[C@H]1O[C@@H](N2C=NC3=C2N=CN=C3N)[C@H](O)[C@@H]1OP(=O)([O-])[O-])[C@@H](O)C(=O)NCCC(=O)NCCS

The same reaction in each source database:
- BiGG FACOAL160_ISO (Fatty acid CoA ligase Iso C160): AMP C10H12N5O7P + Diphosphate + Iso C160 CoA C37H62N7O17P3S1 = ATP C10H12N5O13P3 + Coenzyme A + Fatty acid (iso-C16:0)
